Regulator: HIR2
Species: Saccharomyces cerevisiae S288C
Database: Saccharomyces Genome Database
Regulator gene: YOR038C, Hir2p

Targets (6):
- GIP1 (YBR045C), protein phosphatase regulator GIP1: microarray RNA expression level
- AIM17 (YHL021C), Aim17p: microarray RNA expression level
- YGP1 (YNL160W), Ygp1p: microarray RNA expression level
- NOG2 (YNR053C), putative GTPase NOG2: microarray RNA expression level
- CMK2 (YOL016C), calmodulin-dependent protein kinase CMK2: microarray RNA expression level
- YOR385W, uncharacterized protein: microarray RNA expression level
